Drug: Gamcemetinib (USAN)
KEGG drug D12560

[Properties]
Formula: C22H20ClN5O3S
Exact mass: 469.0975
Mol weight: 469.94

[Efficacy]
Autoimmune disease treatment

[Targets]
MAPKAPK2

[Pathways of the targets]
MAPK signaling pathway (hsa04010)
VEGF signaling pathway (hsa04370)

[Classification]
Target-based classification of drugs > Protein kinases > Serine/threonine kinases > CAMK group > MAPKAPK2

[Comment]
Treatment of autoimmune diseases (eg: ankylosing spondylitis, rheumatoid arthritis, psoriatic arthritis)

[Cross-references]
CAS: 1887069-10-4
PubChem: 497620973
